Automatic matches of the figure's words to Homo sapiens gene names (unchecked): CASP3, CASP4, ATM, CASP2, CASP9, CASP10, CASP8, CASP12, CASP14, CASP1, CASP5, CASP6, CASP7

Caption: Model of Anti-tumor Effects of Reovirus Combined with KU60019In general, the phosphorylation of ATM protein is induced when DNA double-strand breaks are caused by UV or radiation. We newly found that reovirus infection activated the ATM protein unaccompanied with DNA double-strand breaks, at the late time points of reovirus infection (after 12 h) (A) (). This indicates that reovirus may cause an atypical ATM signaling pathway, which is abrogated by KU60019 (B). The combination treatment of reovirus and KU60019 leads to enhancement the virus replication (C), followed by cell cycle arrest at G2/M and caspase-dependent apoptosis, potentiating anti-tumor effects. However, the mechanism between upregulation of lysosomal activities and reovirus cytotoxicity is still unknown.
Paper: Combination Therapy with Reovirus and ATM Inhibitor Enhances Cell Death and Virus Replication in Canine Melanoma. Masaya Igase, et al. Mol Ther Oncolytics. 2019 Dec 20;15:49-59. PMC6804779, Figure 8
Pathway figure: Anti-tumor Effects of Reovirus Combined with KU60019In general, the phosphorylation of ATM protein is induced when DNA double-strand breaks are caused by UV or radiation
